Complex: General transcription factor TFIIF complex
Organism: Mus musculus
Complex Portal accession: CPX-83
Also called: TFIIF complex; RNA polymerase II preinitiation complex TFIIF; RAP30/RAP74 complex
Assembly: Heterodimer

TFIIF is a general transription factor associated with RNA polymerase II. It promotes inititation and elongation.

Properties: Subunits interact via triple beta-barrel domain. The complex may oligomerize. Residues 30-45 of RAP30 are crucial for elongation activity, residues 15-30 of RAP30 are crucial for binding with RAP74.

Gene Ontology: transcription factor TFIIF complex (GO:0005674); transcription initiation from RNA polymerase II promoter (GO:0006367); transcription elongation from RNA polymerase II promoter (GO:0006368); positive regulation of transcription from RNA polymerase II promoter (GO:0045944); RNA polymerase II regulatory region sequence-specific DNA binding (GO:0000977); DNA helicase activity (GO:0003678); transcription elongation regulator activity (GO:0003711); RNA polymerase II general transcription initiation factor activity (GO:0016251)

Components:
Gtf2f1 (General transcription factor IIF subunit 1, UniProt Q3THK3), 1 copy
Gtf2f2 (General transcription factor IIF subunit 2, UniProt Q8R0A0), 1 copy

Evidence: biological system reconstruction evidence based on orthology evidence used in manual assertion (ECO:0005544)